Organism: Homo sapiens

Regulation collected from pathway and interaction resources:
1. PPARA (Peroxisome proliferator-activated receptor alpha) induces transcription of [this gene product] [ExTRI, GEREDB, NTNU.Curated, TFactS; PMID 11422379, 14654352, 17686565]
2. AR (Androgen receptor) regulates transcription of [this gene product] [HTRIdb; PMID 20610535]
3. FOXP3 (Forkhead box protein P3) regulates transcription of [this gene product] [HTRIdb; PMID 20554955]
4. TCF7L2 (Transcription factor 7-like 2) induces transcription of [this gene product] [NTNU.Curated; PMID 23437103]
5. Binding partners, no direction known: ABCD1 [HINT, HPRD, Lit-BM-17; PMID 10551832, 24658140]; PEX19 [HINT, HPRD, Lit-BM-17, SPIKE; PMID 10704444, 10777694, 11883941, 17145710]

Intercellular roles and location: intracellular, receptor, transmembrane

Target: ABCD2
Identifier: Q9UBJ2
Protein name: ATP-binding cassette sub-family D member 2